Receptors and signaling pathways involved in proliferation and differentiation of Sertoli cells
Receptors and signaling pathways involved in proliferation and differentiation of Sertoli cells. Thaís FG Lucas, et al. Spermatogenesis. 2014;4:e28138. PMC4160334, F1

Figure 1. The proposed mechanism for the role of estrogen receptors on Sertoli cell proliferation and differentiation. E2 (or the selective ligand) interacts with ESR1 and induces activation of ERK1/2 and PI3K/AKT pathways, and translocation of the transcription factor NFKB to the nucleus, to activate expression of CCND1 (cyclin D1) and cell proliferation. Interaction of ESR2 with E2 (or the selective ligand) induces activation of PI3K/AKT pathway and phosphorylation of the transcription factor CREB, which induces expression of factors involved in inhibition of cell proliferation and/or start of cell differentiation: CDKN1B (p27kip1), GATA-1, and DMRT1. E2 (or the selective ligand) interacts with GPER and induces transactivation of EGFR via activation of SRC by G-protein βγ subunits that promotes a metalloprotease-dependent release of EGFR ligands, with a consequent activation of ERK1/2 and PIK3 pathways, which in turn triggers an increase in the expression of BCL2 and a decrease in the expression of BAX (for a review, see ref. ). See text for more details.

Candidate Homo sapiens genes, from OCR of the figure and alias matching: HBEGF, ESR2, SRC, ESR1, CCND1, DMRT1, BCL2, BAX, CDKN1B
